Mitochondrial pyruvate carrier 1 (MPC1, UniProt Q949R9)

Organism: Arabidopsis thaliana

Function:
Mediates the uptake of pyruvate into mitochondria.

Transport:
pyruvate: Cytoplasm => Mitochondrion; transporter in Mitochondrion